Possible Homo sapiens genes, matched automatically to the figure's text: CD36, FAT1, IL6, IL1A, IL1B, TNF

Caption: Systemic implications of osteoarthritis: bidirectional crosstalk between local joint degeneration and systemic metabolic dysregulation. This diagram illustrates osteoarthritis (OA) not as an isolated joint disease, but as a central component of a systemic inflammatory and metabolic syndrome. The degenerating joint (center) acts as a source of “inflammatory spillover,” releasing pro-inflammatory cytokines (IL-1β, IL-6, TNF-α) and extracellular vesicles (EVs) into circulation via vascular pathways (red arrows pointing outwards). This systemic inflammatory load contributes to endothelial dysfunction and atherosclerosis in the cardiovascular system, and drives pathology in metabolic organs, leading to metabolic dysfunction-associated steatotic liver disease (MASLD) and chronic kidney disease (CKD). Conversely, systemic factors exacerbate joint degeneration (orange arrows pointing inwards): adipose tissue (visceral fat) secretes adipokines (leptin, resistin) and induces lipotoxicity. The central nervous system mediates a “pain/depression axis” leading to central sensitization, while persistent pain creates a “pain-disuse atrophy cycle” resulting in muscle sarcopenia, further destabilizing the joint
Paper: Systemic implications of osteoarthritis: from local degeneration to systemic metabolic Dysregulation. Jing Luo, et al. J Transl Med. 2026;24(NA). PMC13292592, F1
Pathway figure: Systemic implications of osteoarthritis: bidirectional crosstalk between local joint degeneration and systemic metabolic dysregulation
